EC 3.2.1.37: xylan 1,4-beta-xylosidase (BRENDA) (part 5 of 11)
Reaction: Hydrolysis of (1->4)-beta-D-xylans, to remove successive D-xylose residues from the non-reducing termini

Protein in Thermotoga petrophila: studied in [Zhang 2019]
Substrates and products in Thermotoga petrophila: 4-nitrophenyl alpha-L-arabinofuranoside + H2O -> 4-nitrophenol + alpha-L-arabinofuranose [Zhang 2019]; 4-nitrophenyl alpha-L-arabinopyranoside + H2O -> 4-nitrophenol + alpha-L-arabinopyranose [Zhang 2019]; 4-nitrophenyl beta-D-glucopyranoside + H2O -> 4-nitrophenol + beta-D-glucopyranose [Zhang 2019]; 4-nitrophenyl beta-D-xylopyranoside + H2O -> 4-nitrophenol + beta-D-xylopyranose [Zhang 2019]; beta-1,4-D-xylobiose + H2O -> beta-D-xylose [Zhang 2019]; ginsenoside Rb2 + H2O -> ginsenoside Rd + alpha-L-arabinopyranose [Zhang 2019]; ginsenoside Rc + H2O -> ginsenoside Rd + alpha-L-arabinofuranose [Zhang 2019]; no activity with 4-nitrophenyl beta-D-galactopyranoside, 4-nitrophenyl alpha-L-rhamnopyranoside, 2-nitrophenyl beta-D-glucopyranoside [Zhang 2019]
Metals and ions in Thermotoga petrophila: Ba2+ (1 mM, activity increases to 104% of control) [Zhang 2019]; K+ (1 mM, activity increases to 104% of control) [Zhang 2019]; Mg2+ (1 mM, activity increases to 105% of control) [Zhang 2019]; Sr2+ (1 mM, activity increases to 107% of control) [Zhang 2019]
Activators (+) in Thermotoga petrophila: ethanol (activity is promoted to 116.6% by a concentration of methanol below 15%) [Zhang 2019]; methanol (activity is promoted to 128.9% by a concentration of methanol below 15%) [Zhang 2019]
Inhibitors (-) in Thermotoga petrophila: Cu2+ (1 mM, 10% inhibition) [Zhang 2019]; DMSO [Zhang 2019]; Hg2+ (1 mM, complete inhibition) [Zhang 2019]
KM in Thermotoga petrophila: 0.126 mM for 4-nitrophenyl beta-D-xylopyranoside (pH 6.0, 90°C) [Zhang 2019]; 2.684 mM for 4-nitrophenyl alpha-L-arabinopyranoside (pH 6.0, 90°C) [Zhang 2019]; 6.165 mM for 4-nitrophenyl alpha-L-arabinofuranoside (pH 6.0, 90°C) [Zhang 2019]
kcat in Thermotoga petrophila: 982.321 s-1 for 4-nitrophenyl beta-D-xylopyranoside (pH 6.0, 90°C) [Zhang 2019]; 1000.73 s-1 for 4-nitrophenyl alpha-L-arabinopyranoside (pH 6.0, 90°C) [Zhang 2019]; 2201.64 s-1 for 4-nitrophenyl alpha-L-arabinofuranoside (pH 6.0, 90°C) [Zhang 2019]
kcat/KM in Thermotoga petrophila: 373.25 mM-1 s-1 for 4-nitrophenyl alpha-L-arabinopyranoside (pH 6.0, 90°C) [Zhang 2019]; 457.9 mM-1 s-1 for 4-nitrophenyl alpha-L-arabinofuranoside (pH 6.0, 90°C) [Zhang 2019]; 7808.73 mM-1 s-1 for 4-nitrophenyl beta-D-xylopyranoside (pH 6.0, 90°C) [Zhang 2019]
Specific activity in Thermotoga petrophila: 66.94 µmol/min/mg (substrate: 4-nitrophenyl beta-D-glucopyranoside, pH 6.0, 90°C) [Zhang 2019]; 223.14 µmol/min/mg (substrate: 4-nitrophenyl alpha-L-arabinopyranoside, pH 6.0, 90°C) [Zhang 2019]; 229.8 µmol/min/mg (substrate: 4-nitrophenyl beta-D-xylopyranoside, pH 6.0, 90°C) [Zhang 2019]; 312.84 µmol/min/mg (substrate: 4-nitrophenyl alpha-L-arabinofuranoside, pH 6.0, 90°C) [Zhang 2019]; 343.53 µmol/min/mg (substrate: beta-1,4-D-xylobiose, pH 6.0, 90°C) [Zhang 2019]
Subunits in Thermotoga petrophila: x * 86700, SDS-PAGE [Zhang 2019]
Molecular weight in Thermotoga petrophila: 86700 Da (SDS-PAGE) [Zhang 2019]
pH optimum in Thermotoga petrophila: 6 [Zhang 2019]
pH range in Thermotoga petrophila: 4.5-7 (the enzyme retains over 60% of its optimum pH activity between pH 4.5 and pH 7.0) [Zhang 2019]
Temperature optimum in Thermotoga petrophila: 90 °C [Zhang 2019]
Temperature range in Thermotoga petrophila: 75-100 °C (activity is more than 50% of the maximum activity in the temperature range from 75°C to 100°C) [Zhang 2019]
pH stability in Thermotoga petrophila: 4-7.5 (stable within a pH range of 4.0-7.5. The residual beta-xylosidase activity is more than 50% of the original purified enzyme activity after 1 h of incubation at 75 °C in the pH range from 4.5 to 7.5 at the absence of the substrate) [Zhang 2019]
Thermal stability in Thermotoga petrophila: 70 °C (residual activity is more than 85% of its original activity after being incubated at 70°C for 2 h) [Zhang 2019]; 90 °C (residual activity is more than 50% of its original activity after being incubated at 90°C for 2 h) [Zhang 2019]
Cloning in Thermotoga petrophila: overexpression in Escherichia coli [Zhang 2019]
Application in Thermotoga petrophila: pharmacology (cooperated transformation of ginsenoside extract to the pharmacologically active ginsenoside 20(S)-Rg3 with a beta-glucosidase. After transforming under optimal condition, the 20 g/l of ginsenoside extract is transformed into 6.28 g/l of Rg3 within 90 min, with a corresponding molar conversion of 95.0% and Rg3 productivity of 1793.49 mg/l/h, respectively) [Zhang 2019]
Names used in Thermotoga petrophila: Tpexyl3 [Zhang 2019]

Protein in Aspergillus versicolor: two enzyme forms [Andrade 2004]
Substrates and products in Aspergillus versicolor: 4-nitrophenyl beta-D-galactopyranoside + H2O -> 4-nitrophenol + beta-D-galactose (xylan-inducible enzyme shows 10% of activity with 4-nitrophenyl-beta-D-xylopyranoside, and xylose-inducible enzyme 2%) [Andrade 2004]; 4-nitrophenyl beta-D-glucopyranoside + H2O -> 4-nitrophenol + beta-D-glucose (xylan-inducible enzyme shows 18% of activity with 4-nitrophenyl-beta-D-xylopyranoside, and xylose-inducible enzyme 8%) [Andrade 2004]; 4-nitrophenyl beta-D-xylopyranoside + H2O -> 4-nitrophenol + beta-D-xylose (preferred substrate, specific for, xylan-inducible enzyme and xylose-inducible enzyme) [Andrade 2004]; 4-nitrophenyl-alpha-L-arabinopyranoside + H2O -> 4-nitrophenol + alpha-L-arabinose (xylan-inducible enzyme shows 18% of activity with 4-nitrophenyl-beta-D-xylopyranoside, and xylose-inducible enzyme 26%) [Andrade 2004]
Metals and ions in Aspergillus versicolor: no effect by 2-mercaptoethanol [Andrade 2004]
Activators (+) in Aspergillus versicolor: Ba2+ (1.7fold activation of xylan-inducible enzyme, 1.1fold of xylose-inducible enzyme, at 0.25 mM) [Andrade 2004]; Ca2+ (2.2fold activation of xylan-inducible enzyme, 1.4fold of xylose-inducible enzyme, at 0.25 mM) [Andrade 2004]; Co2+ (1.4fold activation of xylan-inducible enzyme, 1.2fold of xylose-inducible enzyme, at 1 mM) [Andrade 2004]; Mg2+ (1.65fold activation of xylan-inducible enzyme, 1.2fold of xylose-inducible enzyme, at 0.25 mM) [Andrade 2004]; Mn2+ (1.2fold activation of xylan-inducible enzyme, 1.2fold of xylose-inducible enzyme, at 1 mM) [Andrade 2004]; xylose and xylan as only carbon source induce expression of enzyme form 1 and enzyme form 2, respectively, prevented by cycloheximide [Andrade 2004]; Zn2+ (1.2fold activation of xylan-inducible enzyme, 1.3fold of xylose-inducible enzyme, at 1 mM) [Andrade 2004]
Inhibitors (-) in Aspergillus versicolor: 4-nitrophenyl-beta-D-xylopyranoside [Andrade 2004]; Al3+ (80% inhibition of xylan-inducible enzyme, 10% of xylose-inducible enzyme, at 1 mM) [Andrade 2004]; Cu2+ (64% inhibition of xylan-inducible enzyme, 79% of xylose-inducible enzyme, at 1 mM) [Andrade 2004]; D-xylose (product inhibition) [Andrade 2004]; Hg2+ (complete inhibition of xylan-inducible enzyme and xylose-inducible enzyme, at 1 mM) [Andrade 2004]; addition of glucose to the growth medium suppresses enzyme expression [Andrade 2004]
Ki in Aspergillus versicolor: 2 mM for 4-nitrophenyl-beta-D-xylopyranoside (pH 6.5, 45°C, xylan-inducible enzyme) [Andrade 2004]; 5.3 mM for 4-nitrophenyl-beta-D-xylopyranoside (pH 5.6, 40°C, xylose-inducible enzyme) [Andrade 2004]
KM in Aspergillus versicolor: 0.19 mM for 4-nitrophenyl-beta-D-xylopyranoside (pH 6.5, 45°C, xylan-inducible enzyme) [Andrade 2004]; 0.32 mM for 4-nitrophenyl-beta-D-xylopyranoside (pH 5.6, 40°C, xylose-inducible enzyme) [Andrade 2004]
Specific activity in Aspergillus versicolor: the xylan-inducible enzyme shows higher catalytic efficiency than the xylose-inducible enzyme [Andrade 2004]; 51.3 µmol/min/mg (purified xylan-inducible enzyme) [Andrade 2004]; 59.6 µmol/min/mg (purified xylose-inducible enzyme) [Andrade 2004]
Source tissue in Aspergillus versicolor: mycelium (xylose and xylan as only carbon source induce expression of enzyme form 1 and enzyme form 2, respectively, addition of glucose suppresses enzyme expression) [Andrade 2004]
Post-translational modification in Aspergillus versicolor: glycoprotein (O-linked sugars) [Andrade 2004]
Molecular weight in Aspergillus versicolor: 60000 Da (xylose-inducible enzyme, gel filtration) [Andrade 2004]; 100000 Da (xylan-inducible enzyme, gel filtration) [Andrade 2004]
pH optimum in Aspergillus versicolor: 5.5 (xylan-inducible enzyme) [Andrade 2004]; 6 (xylose-inducible enzyme) [Andrade 2004]
Temperature optimum in Aspergillus versicolor: 40 °C (xylose-inducible enzyme) [Andrade 2004]; 45 °C (xylan-inducible enzyme) [Andrade 2004]
pI in Aspergillus versicolor: 5.6 (xylose-inducible enzyme, isoelectric focusing) [Andrade 2004]; 6.5 (xylan-inducible enzyme, isoelectric focusing) [Andrade 2004]
Thermal stability in Aspergillus versicolor: 55 °C (half-life of the xylan-inducible enzyme is 9 min, of the xylose-inducible enzyme 18 min) [Andrade 2004]
Purification in Aspergillus versicolor: two forms of native enzyme from mycelium by ion exchange chromatography, xylose-inducible enzyme form 11.3fold, xylan.inducible enzyme form 12.3fold, ammonium sulfate, and gel filtration [Andrade 2004]
Names used in Aspergillus versicolor: beta-xylosidase [Andrade 2004]

Protein in Ceratocystis fimbriata: studied in [Martins 2018]
Substrates and products in Ceratocystis fimbriata: 4-nitrophenyl beta-D-glucopyranoside + H2O -> 4-nitrophenol + beta-D-glucopyranose (11.1% activity compared to beta-D-xylopyranoside) [Martins 2018]; 4-nitrophenyl beta-D-glucoside + H2O -> 4-nitrophenol + beta-D-glucose (activity is 11.1% compared to activity with 4-nitrophenyl-beta-D-xylopyranoside. The enzyme shows selectivity for beta configuration) [Martins 2018]; 4-nitrophenyl beta-D-xylopyranoside + H2O -> 4-nitrophenol + beta-D-xylopyranose (100% activity) [Martins 2018]; 4-nitrophenyl beta-D-xylopyranoside + H2O -> 4-nitrophenol + beta-D-xylopyranose (the enzyme shows selectivity for beta configuration) [Martins 2018]; no activity with 4-nitrophenyl alpha -L-arabinopyranoside, 4-nitrophenyl beta-D-galactopyranoside, 4-nitrophenyl alpha-D-galactopyranoside, 4-nitrophenyl alpha-D-glucopyranoside, 4-nitrophenyl alpha-D-mannopyranoside, or 4-nitrophenyl beta-D-mannopyranoside [Martins 2018]
Inhibitors (-) in Ceratocystis fimbriata: AlCl3 (about 85% residual activity at 1 mM) [Martins 2018]; CuSO4 (about 70% residual activity at 1 mM) [Martins 2018]; D-xylose (competitive inhibition, about 65% residual activity at 1 mM) [Martins 2018]; FeSO4 (about 65% residual activity at 1 mM) [Martins 2018]; not inhibited by CoCl2, KCl, MgSO4, CaCl2, EDTA, D-glucose, arabinose, and fructose [Martins 2018]; SDS (about 82% residual activity at 1 mM) [Martins 2018]
Ki in Ceratocystis fimbriata: 4.79 mM for D-xylose (pH 5.0, 50°C) [Martins 2018]; 4.79 mM for D-xylose (at pH 5.0 and 50°C) [Martins 2018]
KM in Ceratocystis fimbriata: 0.326 mM for 4-nitrophenyl beta-D-xylopyranoside (pH 5.0, 50°C) [Martins 2018]; 0.326 mM for 4-nitrophenyl beta-D-xylopyranoside (at pH 5.0 and 50°C) [Martins 2018]
Specific activity in Ceratocystis fimbriata: 0.014 µmol/min/mg (substrate: 4-nitrophenyl beta-D-glucoside, pH 5.0, 50°C) [Martins 2018]; 0.126 µmol/min/mg (substrate: 4-nitrophenyl beta-D-xylopyranoside, pH 5.0, 50°C) [Martins 2018]
Function in Ceratocystis fimbriata: metabolism (beta-xylosidase combined with a xylanase had an additive effect on beechwood xylan hydrolysis, generating xylose as a final product) [Martins 2018]
Localisation in Ceratocystis fimbriata: extracellular [Martins 2018]
Subunits in Ceratocystis fimbriata: x * 161600, SDS-PAGE [Martins 2018]
Molecular weight in Ceratocystis fimbriata: 161600 Da (SDS-PAGE) [Martins 2018]
pH optimum in Ceratocystis fimbriata: 3.9 [Martins 2018]
pH range in Ceratocystis fimbriata: 3.8-5 (the enzyme retains more than 90% of its maximum activity at a pH range from pH 3.8 to pH 4.3 at 50°C. At pH 5.0 the enzyme maintains about 60% of its maximal activity) [Martins 2018]
Temperature optimum in Ceratocystis fimbriata: 65 °C [Martins 2018]
Temperature range in Ceratocystis fimbriata: 50-70 °C (significant enzyme activity in the range of 5565 °C.At 50°C and 70°C, the enzyme activity is reduced, reaching about 40% and 50% of its maximum activity, respectively. Considerable inactivation is detected below 35°C and above 75°C) [Martins 2018]; 50-70 °C (50°C: about 40% of maximal activity, 70°C: about 50% of maximal activity) [Martins 2018]
pH stability in Ceratocystis fimbriata: 2.9 (pH 5.0, room temperature, 12 h, the enzyme maintains 73.1% of its maximal activity) [Martins 2018]; 2.9-8 (the enzyme maintains significant activity when pre-incubated at pH from 2.9 to 8.0 for 12 h, with 73.1% and 51.5% of its maximum activity, respectively) [Martins 2018]; 8 (pH 5.0, room temperature, 12 h, the enzyme maintains 51.1% of its maximal activity) [Martins 2018]
Thermal stability in Ceratocystis fimbriata: 60 °C (1 h, 14% loss of activity) [Martins 2018]; 60 °C (24 h, 30% loss of activity) [Martins 2018]; 60 °C (the enzyme maintains 70% of its maximum activity after 24 h of incubation at 60°C) [Martins 2018]; 65 °C (30 min, 48% loss of activity, 1 h, 47% loss of activity) [Martins 2018]; 70 °C (5 min, 74% loss of activity, Completely inactivated after 1 h) [Martins 2018]
Purification in Ceratocystis fimbriata: DEAE-Sepharose column chromatography and Sephacryl S-300 gel filtration [Martins 2018]
Application in Ceratocystis fimbriata: biofuel production (the beta-xylosidase when combined with xylanase shows positive effect on xylan hydrolysis. The higher amount of glucose and xylose generated from sugarcane bagasse hydrolysis using the commercial cocktail Multifect CL supplemented with beta-xylosidase demonstrates that this enzyme has potential to be used as a supplement for commercial cocktails to improve the yield of xylose and glucose release, and this is of great importance for the production of second generation ethanol) [Martins 2018]; biotechnology (the beta-xylosidase when combined with xylanase shows positive effect on xylan hydrolysis. The higher amount of glucose and xylose generated from sugarcane bagasse hydrolysis using the commercial cocktail Multifect CL supplemented with beta-xylosidase demonstrates that this enzyme has potential to be used as a supplement for commercial cocktails to improve the yield of xylose and glucose release, and this is of great importance for the production of second generation ethanol) [Martins 2018]
Names used in Ceratocystis fimbriata: beta-xylosidase [Martins 2018]

Protein in Malbranchea pulchella var. sulfurea: studied in [Win 1988, Matsuo 1988, Matsuo 1977]
Natural substrates and products in Malbranchea pulchella var. sulfurea: xylobiose + H2O -> beta-D-xylose + D-xylose [Win 1988, Matsuo 1988]; xylan + H2O -> beta-D-xylose + ? [Matsuo 1988]; xylan + H2O -> beta-D-xylose + ? (low activity) [Matsuo 1977]; xylobiose + H2O -> beta-D-xylose + D-xylose (without forming any xylooligosaccharides) [Matsuo 1977]
Substrates and products in Malbranchea pulchella var. sulfurea: p-nitrophenyl beta-D-xyloside + H2O -> p-nitrophenol + beta-D-xylose [Win 1988, Matsuo 1988, Matsuo 1977]; p-nitrophenyl-beta-D-xyloside + H2O -> p-nitrophenol + alpha-D-xylose (beta-xylosidase-1; product: inversion of anomeric configuration) [Matsuo 1988]; m-nitrophenyl beta-D-xyloside + H2O -> m-nitrophenol + beta-D-xylose (low activity) [Matsuo 1977]; phenyl beta-D-xyloside + H2O -> phenol + beta-D-xylose [Matsuo 1977]; xylopentaose + H2O -> beta-D-xylose + ? [Matsuo 1977]; xylotetraose + H2O -> xylotriose + beta-D-xylose [Matsuo 1977]; xylotriose + H2O -> beta-D-xylose + xylobiose [Matsuo 1977]
Metals and ions in Malbranchea pulchella var. sulfurea: Ca2+ (slight stimulation) [Matsuo 1977]
Inhibitors (-) in Malbranchea pulchella var. sulfurea: Cu2+ (strong inhibition) [Matsuo 1988, Matsuo 1977]; Hg2+ (strong inhibition) [Matsuo 1988, Matsuo 1977]; N-bromosuccinimide (strong inhibition) [Matsuo 1988, Matsuo 1977]; p-chloromercuribenzoate (strong inhibition) [Matsuo 1988, Matsuo 1977]; SDS (strong inhibition) [Matsuo 1988]; Zn2+ (strong inhibition) [Matsuo 1988, Matsuo 1977]; Cd2+ (50% inhibition at 1 mM) [Matsuo 1977]; Ni2+ (60% inhibition at 1 mM) [Matsuo 1977]; Sodium laurylsulfate (strong inhibition at 1 mM) [Matsuo 1977]
Ki in Malbranchea pulchella var. sulfurea: 1 mM for Cd2+ [Matsuo 1977]
KM in Malbranchea pulchella var. sulfurea: 2.86 mM for xylobiose [Matsuo 1977]; 3.01 mM for phenyl beta-D-xyloside [Matsuo 1977]
Specific activity in Malbranchea pulchella var. sulfurea: 13.7 µmol/min/mg [Win 1988]; 10.5 µmol/min/mg [Matsuo 1988]
Localisation in Malbranchea pulchella var. sulfurea: extracellular [Win 1988, Matsuo 1988]
Source tissue in Malbranchea pulchella var. sulfurea: cell culture [Win 1988, Matsuo 1988, Matsuo 1977]
Subunits in Malbranchea pulchella var. sulfurea: monomer (1 * 26000, SDS-PAGE, gel filtration) [Matsuo 1988]
Molecular weight in Malbranchea pulchella var. sulfurea: 26000 Da (gel filtration) [Matsuo 1988]
pH optimum in Malbranchea pulchella var. sulfurea: 6.2-6.8 [Matsuo 1988]
Temperature optimum in Malbranchea pulchella var. sulfurea: 50 °C [Matsuo 1988]
pH stability in Malbranchea pulchella var. sulfurea: 6.3-6.7 (stable within) [Matsuo 1988]
Thermal stability in Malbranchea pulchella var. sulfurea: 50 °C (50% activity retained after 15 min) [Matsuo 1988]
Stability in Malbranchea pulchella var. sulfurea: addition of Ca2+ protects against thermal inactivation [Matsuo 1988]
Purification in Malbranchea pulchella var. sulfurea: to homogeneity [Win 1988]; to homogeneity by chromatography and electrophoretic steps [Matsuo 1988]

Protein in Saccharolobus solfataricus: bi-functional beta-D-xylosidase/alpha-L-arabinosidase [Morana 2007]; studied in [Kambourova 2007]; SSO3032 (Q97UI4) [Morana 2006]
Substrates and products in Saccharolobus solfataricus: 2-nitrophenyl beta-D-glucopyranoside + H2O -> 2-nitrophenol + beta-D-glucose (1.7% of the activity with 4-nitrophenyl-alpha-L-arabinofuranoside) [Morana 2007]; 2-nitrophenyl beta-D-xylopyranoside + H2O -> 2-nitrophenol + D-xylose (3% of the activity with 4-nitrophenyl-alpha-L-arabinofuranoside) [Morana 2007]; 4-nitrophenyl alpha-L-arabinofuranoside + H2O -> 4-nitrophenol + alpha-L-arabinofuranose [Morana 2007]; 4-nitrophenyl beta-D-glucopyranoside + H2O -> 4-nitrophenol + beta-D-glucose (9% of the activity with 4-nitrophenyl-alpha-L-arabinofuranoside) [Morana 2007]; 4-nitrophenyl beta-D-xylopyranoside + H2O -> 4-nitrophenol + beta-D-xylose (14% of the activity with 4-nitrophenyl-alpha-L-arabinofuranoside) [Morana 2007]; 4-nitrophenyl-alpha-L-arabinopyranoside + H2O -> 4-nitrophenol + alpha-L-arabinose (46% of the activity with 4-nitrophenyl-alpha-L-arabinofuranoside) [Morana 2007]; xylan + H2O -> beta-D-xylose + ? (source of substrate: beechwood. Incubation with enzyme gives 32.8% hydrolysis in 4 h, hydrolysis by enzyme combined with xylanase from Anoxybacillus flavithermus BC gives 63.6% conversion after 4 h) [Kambourova 2007]; 4-nitrophenyl beta-D-xylopyranoside + H2O -> 4-nitrophenol + beta-D-xylose [Morana 2006]
Specific activity in Saccharolobus solfataricus: 3.63 µmol/min/mg (pH 6.5, 75°C) [Morana 2007]
Subunits in Saccharolobus solfataricus: tetramer (4 * 82000, SDS-PAGE) [Morana 2007]
Molecular weight in Saccharolobus solfataricus: 82000 Da (4 * 82000, SDS-PAGE) [Morana 2007]; 338800 Da (gel filtration) [Morana 2007]
pH optimum in Saccharolobus solfataricus: 6.5 (both beta-D-xylosidase and alpha-L-arabinosidase activity) [Morana 2007]; 6 (soluble enzyme) [Morana 2006]; 6.5-7 (enzyme entrapped in calcium alginate beads) [Morana 2006]
pH range in Saccharolobus solfataricus: 5.5-7.5 (pH 5.5: about 60% of maximal activity, pH 7.5: about 50% of maximal activity, enzyme entrapped in calcium alginate beads) [Morana 2006]; 6-7.5 (less than 10% of maximal activity at pH 5.5, pH 6.0: maximal activity, pH 7.5: about 60% of maximal activity, soluble enzyme) [Morana 2006]
Temperature optimum in Saccharolobus solfataricus: 80-85 °C (beta-D-xylosidase activity) [Morana 2007]; 75 °C (assay at) [Morana 2006]; 85 °C (soluble enzyme) [Morana 2006]; 90 °C (enzyme entrapment in calcium alginate beads) [Morana 2006]
Temperature range in Saccharolobus solfataricus: 65-100 °C (65°C: about 60% of maximal activity, 100°C: about 85% of maximal activity, enzyme entrapment in calcium alginate beads) [Morana 2006]; 70-90 °C (70°C: about 50% of maximal activity, 90°C: about 25% of maximal activity, soluble enzyme) [Morana 2006]
Thermal stability in Saccharolobus solfataricus: 80 °C (24 h, stable) [Morana 2007]; 90 °C (half-life 10.5 h) [Morana 2007]; 85 °C (24 h, soluble enzyme and enzyme immobilized by entrapment into alginate are completely stable) [Morana 2006]; 90 °C (half life of enzyme immobilized by entrapment into alginate: 21 h. Half-life of soluble enzyme: 10 h) [Morana 2006]
Stability in Saccharolobus solfataricus: immobilized enzyme shows good operational stability retaining 84% of its initial activity and yielding 63% xylose after four cycles of reusing [Morana 2006]
Storage in Saccharolobus solfataricus: 4°C, soluble enzyme, retains 50% of the activity after 2 months [Morana 2006]; 4°C, the enzyme immobilized by entrapment into alginate retains 38% activity after 1 year [Morana 2006]
Cloning in Saccharolobus solfataricus: expression in Escherichia coli [Morana 2007, Morana 2006]
Purification in Saccharolobus solfataricus: recombinant protein [Morana 2007]
Application in Saccharolobus solfataricus: degradation (hydrolysis of xylan by co-action of enzyme and xylanase from Anoxybacillus flavithermus BC gives 63.6% conversion after 4 h. Beechwood xylan is the best substrate, main product is xylose) [Kambourova 2007]; synthesis (the enzyme immobilized by entrapment into alginate can be used for a continuous production of xylose from xylooligosaccharides at high temperature) [Morana 2006]
Names used in Saccharolobus solfataricus: SSO3032 (locus name) [Morana 2006]

Protein in Phanerodontia chrysosporium: K7T9D9 (bifunctional beta-xylosidase/alpha-L-arabinofuranosidase, EC 3.2.1.37/EC 3.2.1.55) [Huy 2013]; Xyl5 (W8QRE4) [Huy 2015]
Substrates and products in Phanerodontia chrysosporium: 4-nitrophenyl beta-D-xylopyranoside + H2O -> 4-nitrophenol + D-xylose [Huy 2013, Huy 2015]; alpha-L-arabinofuranosidase activity is about 10% of the beta-xylosidase activity. No substrates: 4-nitrophenyl-alpha-D-xylopyranoside, 4-nitrophenyl-beta-D-glucopyranoside. Very poor substrates: birchwood xylan, beechwood xylan, sugar beet arabinan, debranched arabinana, wheat arabinoxylan [Huy 2013]; no substrates: 4-nitrophenyl-beta-D-glucopyranoside, 4-nitrophenyl-alpha-D-xylopyranoside, 4-nitrophenyl-alpha-L-arabinofuranoside, 4-nitrophenyl-alpha-D-mannopyranoside, 4-nitrophenyl-beta-D-mannoside, carboxymethylcellulose, barley glucan, glucomannan, laminarin. Very poor substrates: xyloglucan, locust bean gum, xylans. Enzyme can perform transglycosylation of xylose and alcohol [Huy 2015]; xylobiose + H2O -> 2 D-xylose [Huy 2015]; xylopentaose + 4 H2O -> 5 D-xylose [Huy 2015]; xylotriose + 2 H2O -> 3 D-xylose [Huy 2015]
Activators (+) in Phanerodontia chrysosporium: D-glucose (5 mM, 123% of initial activity) [Huy 2013]; D-xylose (5 mM, 151% of initial activity) [Huy 2013]; L-arabinose (5 mM, 126% of initial activity) [Huy 2013]
Inhibitors (-) in Phanerodontia chrysosporium: Co2+ (10 mM, 20.4% residual activity) [Huy 2013]; Cu2+ (10 mM, 5.8% residual activity) [Huy 2013]; Fe2+ (10 mM, 47.6% residual activity) [Huy 2013]; Mn2+ (10 mM, 21.2% residual activity) [Huy 2013]; Ni2+ (10 mM, 17.2% residual activity) [Huy 2013]; Zn2+ (10 mM, 0.3% residual activity) [Huy 2013]
KM in Phanerodontia chrysosporium: 12.7 mM for 4-nitrophenyl beta-D-xylopyranoside (pH 5.0, 40°C) [Huy 2013]
Specific activity in Phanerodontia chrysosporium: 1797 µmol/min/mg (substrate 4-nitrophenyl beta-D-xylopyranoside, pH 5.0, 40°C) [Huy 2013]; 25 µmol/min/mg (pH 5.5, 50°C) [Huy 2015]
Localisation in Phanerodontia chrysosporium: extracellular [Huy 2013, Huy 2015]
Post-translational modification in Phanerodontia chrysosporium: glycoprotein (molecular mass of deglycosylated protein is 66000 Da) [Huy 2013]
Subunits in Phanerodontia chrysosporium: x * 83000, SDS-PAGE, x * 65600, calculated [Huy 2013]; x * 54000, SDS-PAGE of recombinant protein carrying an alpha secretion signal peptide [Huy 2015]
pH optimum in Phanerodontia chrysosporium: 5 [Huy 2013]; 5.5 [Huy 2015]
pH range in Phanerodontia chrysosporium: 5 (65% residual activity) [Huy 2015]; 6 (80% residual activity) [Huy 2015]
Temperature optimum in Phanerodontia chrysosporium: 45 °C [Huy 2013]; 50 °C [Huy 2015]
pH stability in Phanerodontia chrysosporium: 3-8 (12 h, more than 80% residual activity) [Huy 2015]
Thermal stability in Phanerodontia chrysosporium: 40 °C (stable up to) [Huy 2015]; 50 °C (12 h, 50% residual activity) [Huy 2015]
Cloning in Phanerodontia chrysosporium: exprerssion in Pichia pastoris [Huy 2013]; expression in Pichia pastoris [Huy 2015]
Application in Phanerodontia chrysosporium: degradation (enzyme increases reducing sugar release of birchwood xylan, beechwood xylan, and arabinoxylan by 6.4%, 13%, 15.8%, respectively, in synergistic action with endoxylanase. The late addition of the enzyme into reaction with endoxylanase results in a larger increase of reducing sugar release from pretreated barley straw that addition at the start or by treatment with endoxylanases alone. The increases observed are 6.3% and 13.8%, respectively) [Huy 2015]
Names used in Phanerodontia chrysosporium: Xyl5 [Huy 2015]

Protein in Cellulosimicrobium cellulans: studied in [Yuan 2016]
Substrates and products in Cellulosimicrobium cellulans: 2-nitrophenyl beta-D-glucoside + H2O -> 2-nitrophenol + D-glucose (6.4% activity compared to 4-nitrophenyl beta-D-xyloside) [Yuan 2016]; 4-nitrophenyl alpha-D-galactoside + H2O -> 4-nitrophenol + D-galactose (0.3% activity compared to 4-nitrophenyl beta-D-xyloside) [Yuan 2016]; 4-nitrophenyl alpha-D-glucoside + H2O -> 4-nitrophenol + D-glucose (1.5% activity compared to 4-nitrophenyl beta-D-xyloside) [Yuan 2016]; 4-nitrophenyl alpha-D-mannoside + H2O -> 4-nitrophenol + mannose (0.4% activity compared to 4-nitrophenyl beta-D-xyloside) [Yuan 2016]; 4-nitrophenyl alpha-L-arabinofuranoside + H2O -> 4-nitrophenol + L-arabinofuranose (14.4% activity compared to 4-nitrophenyl beta-D-xyloside) [Yuan 2016]; 4-nitrophenyl beta-D-galactoside + H2O -> 4-nitrophenol + D-galactose (1.4% activity compared to 4-nitrophenyl beta-D-xyloside) [Yuan 2016]; 4-nitrophenyl beta-D-glucoside + H2O -> 4-nitrophenol + D-glucose (9.6% activity compared to 4-nitrophenyl beta-D-xyloside) [Yuan 2016]; 4-nitrophenyl beta-D-xyloside + H2O -> 4-nitrophenol + D-xylose (100% activity) [Yuan 2016]; laminaribose + H2O -> ? (17.5% activity compared to xylobiose) [Yuan 2016]; laminaritriose + H2O -> ? (14.4% activity compared to xylobiose) [Yuan 2016]; no activity with gentiobiose, cellobiose, and cellotriose [Yuan 2016]; sophorose + H2O -> ? (19.9% activity compared to xylobiose) [Yuan 2016]; xylobiose + H2O -> 2 D-xylose (100%) [Yuan 2016]; xylotriose + H2O -> xylobiose + D-xylose (100% activity compared to xylobiose) [Yuan 2016]
Metals and ions in Cellulosimicrobium cellulans: K+ (132.2% activity at 50 mM) [Yuan 2016]; Mg2+ (108% activity at 50 mM) [Yuan 2016]; Na+ (132.6% activity at 50 mM) [Yuan 2016]
Inhibitors (-) in Cellulosimicrobium cellulans: Ba2+ (31.8% residual activity at 50 mM) [Yuan 2016]; Ca2+ (20.3% residual activity at 50 mM) [Yuan 2016]; Cu2+ (0.4% residual activity at 50 mM) [Yuan 2016]; dithiothreitol (49.2% residual activity at 50 mM) [Yuan 2016]; EDTA (1.2% residual activity at 50 mM) [Yuan 2016]; Fe3+ (complete inhibition at 50 mM) [Yuan 2016]; Hg2+ (complete inhibition at 50 mM) [Yuan 2016]; Mn2+ (16% residual activity at 50 mM) [Yuan 2016]; SDS (complete inhibition at 50 mM) [Yuan 2016]
KM in Cellulosimicrobium cellulans: 4 mM for 4-nitrophenyl beta-D-xyloside (at pH 8.0 and 37°C) [Yuan 2016]
kcat in Cellulosimicrobium cellulans: 15.4 s-1 for 4-nitrophenyl beta-D-xyloside (at pH 8.0 and 37°C) [Yuan 2016]
Subunits in Cellulosimicrobium cellulans: x * 95000, SDS-PAGE [Yuan 2016]
pH optimum in Cellulosimicrobium cellulans: 8.5 [Yuan 2016]
Temperature optimum in Cellulosimicrobium cellulans: 45 °C [Yuan 2016]
pH stability in Cellulosimicrobium cellulans: 6.5-9.5 (the enzyme retains more than 60% activity between pH 6.5 and 9.5 for 24 h) [Yuan 2016]
Thermal stability in Cellulosimicrobium cellulans: 40 °C (the enzyme remains stable for 1 h up to 40°C) [Yuan 2016]
Cloning in Cellulosimicrobium cellulans: expressed in Escherichia coli BL21(DE3) cells [Yuan 2016]
Purification in Cellulosimicrobium cellulans: Ni Sepharose column chromatography [Yuan 2016]
Names used in Cellulosimicrobium cellulans: ccxyl3a [Yuan 2016]

References:
[Win 1988] Win, M.; Kamiyama, Y.; Matsuo, M.; Yasui, T. Transxylosylation products of xylobiose by beta-xylosidase-1 from Penicillium wortmanni IFO 7237 (1988), Agric. Biol. Chem., 52, 1151-1158.
[Matsuo 1988] Matsuo, M.; Yasui, T. beta-Xylosidases of several fungi (1988), Methods Enzymol., 160, 684-694.
[Matsuo 1977] Matsuo, M.; Yasui, T.; Kobayashi, T. Enzymatic properties of beta-xylosidase from Malbranchea pulchella var. sulfurea no. 48 (1977), Agric. Biol. Chem., 41, 1601-1606.
[Andrade 2004] Andrade, S.d.V.; Polizeli, M.d.; Terenzi, H.F.; Jorge, J.A. Effect of carbon source on the biochemical properties of beta-xylosidases produced by Aspergillus versicolor (2004), Process Biochem., 39, 1931-1938.
[Morana 2007] Morana, A.; Paris, O.; Maurelli, L.; Rossi, M.; Cannio, R. Gene cloning and expression in Escherichia coli of a bi-functional beta-D-xylosidase/alpha-L-arabinosidase from Sulfolobus solfataricus involved in xylan degradation (2007), Extremophiles, 11, 123-132.
[Kambourova 2007] Kambourova, M.; Mandeva, R.; Fiume, I.; Maurelli, L.; Rossi, M.; Morana, A. Hydrolysis of xylan at high temperature by co-action of the xylanase from Anoxybacillus flavithermus BC and the beta-xylosidase/alpha-arabinosidase from Sulfolobus solfataricus Oalpha (2007), J. Appl. Microbiol., 102, 1586-1593.
[Morana 2006] Morana, A.; Mangione, A.; Maurelli, L.; Fiume, I.; Paris, O.; Cannio, R.; Rossi, M. Immobilization and characterization of a thermostable beta-xylosidase to generate a reusable biocatalyst (2006), Enzyme Microb. Technol., 39, 1205-1213.
[Huy 2013] Huy, N.D.; Thayumanavan, P.; Kwon, T.H.; Park, S.M. Characterization of a recombinant bifunctional xylosidase/arabinofuranosidase from Phanerochaete chrysosporium (2013), J. Biosci. Bioeng., 116, 152-159 .
[Huy 2015] Huy, N.D.; Nguyen, C.L.; Seo, J.W.; Kim, D.H.; Park, S.M. Putative endoglucanase PcGH5 from Phanerochaete chrysosporium is a beta-xylosidase that cleaves xylans in synergistic action with endo-xylanase (2015), J. Biosci. Bioeng., 119, 416-420 .
[Martins 2018] Martins, M.; Ventorim, R.; Coura, R.; Maitan-Alfenas, G.; Alfenas, R.; Guimaraes, V. The beta-xylosidase from Ceratocystis fimbriata RM35 improves the saccharification of sugarcane bagasse (2018), Biocatal. Agricult. Biotechnol., 13, 291-298 .
[Yuan 2016] Yuan, Y.; Hu, Y.; Zhang, H.; Leng, J.; Li, F.; Zhao, X.; Gao, J.; Zhou, Y. Characterization of a recombinant multifunctional glycoside hydrolase family 3 beta-xylosidase/alpha-L-arabinofuranosidase/beta-glucosidase from Cellulosimicrobium cellulans sp. 21 (2016), J. Mol. Catal. B, 131, 65-72 .
[Zhang 2019] Zhang, S.; Xie, J.; Zhao, L.; Pei, J.; Su, E.; Xiao, W.; Wang, Z. Cloning, overexpression and characterization of a thermostable beta-xylosidase from Thermotoga petrophila and cooperated transformation of ginsenoside extract to ginsenoside 20(S)-Rg3 with a beta-glucosidase (2019), Bioorg. Chem., 85, 159-167 .